MNXR97038: Menauinol oxidase 72 protons

Reaction: 8 PMF [side 1] + 2 menaquinol-7 [side 1] + O2 [side 1] = 8 PMF [side 2] + 2 menaquinone-7 [side 1] + 2 H2O [side 1]
Mass and charge balanced. Transport between compartments.
Compounds:
- PMF (MNXM01; mnx:PMF), H, charge 1, SMILES [H+]
- menaquinol-7 (MNXM12233; chebi:64834), C46H66O2, charge 0, SMILES CC(C)=CCC/C(C)=C/CC/C(C)=C/CC/C(C)=C/CC/C(C)=C/CC/C(C)=C/CC/C(C)=C/CC1=C(C)C(O)=C2C=CC=CC2=C1O
- O2 (MNXM735438; chebi:15379), O2, charge 0, SMILES O=O
- menaquinone-7 (MNXM12236; chebi:44245), C46H64O2, charge 0, SMILES CC(C)=CCC/C(C)=C/CC/C(C)=C/CC/C(C)=C/CC/C(C)=C/CC/C(C)=C/CC/C(C)=C/CC1=C(C)C(=O)C2=CC=CC=C2C1=O
- H2O (WATER; mnx:WATER), H2O, charge 0, SMILES [H]O[H]

The same reaction in each source database:
- BiGG CYTB_B3 (Menauinol oxidase 72 protons): H2O H2O [cytosol] + 4 H+ [extracellular] + Menaquinone 7 C46H64O2 [cytosol] = 4 H+ [cytosol] + 0.5 O2 O2 [cytosol] + Menaquinol 7 C46H66O2 [cytosol]
